Type: chemical
Organism: Homo sapiens

Targets:
- [this chemical] down-regulates the activity of VCP by chemical inhibition. PMID 23316025

Regulator: 2-(2H-Benzo[b][1,4]oxazin-4(3H)-yl)-N-benzyl-5,6,7,8-tetrahydroquinazolin-4-amine
Identifier: CID:49830260